# Sp8 (trans-acting transcription factor 8)

Organism: Mus musculus
Source: TRRUST v2
Content: regulatory links found by sentence-based text mining and checked by hand

Activated targets (1):
- Fgf8 (fibroblast growth factor 8): PMID 17509151, 16571633

Repressed targets (1):
- Nr2f1 (nuclear receptor subfamily 2, group F, member 1): PMID 23307639

Targets, direction not stated (1):
- Fgf10 (fibroblast growth factor 10): PMID 15358670
